MNXR108379: S-adenosyl-L-methionine:isoorientin 3'-O-methyltransferase

Reaction: S-adenosyl-L-homocysteine (MNXM1102167) + H(+) (MNXM1) + isoscoparin (MNXM736534) = S-adenosyl-L-methionine (MNXM1363767) + isoorientin (MNXM736532)
Mass and charge balanced.
Compounds:
- S-adenosyl-L-homocysteine (MNXM1102167; chebi:57856), C14H20N6O5S, charge 0, SMILES NC1=NC=NC2=C1N=CN2[C@@H]1O[C@H](CSCC[C@H]([NH3+])C(=O)[O-])[C@@H](O)[C@H]1O
- H(+) (MNXM1; mnx:PROTON), H, charge 1, SMILES [H+]
- isoscoparin (MNXM736534; chebi:58407), C22H21O11, charge -1, SMILES COC1=C(O)C=CC(C2=CC(=O)C3=C(C=C([O-])C([C@@H]4O[C@H](CO)[C@@H](O)[C@H](O)[C@H]4O)=C3O)O2)=C1
- S-adenosyl-L-methionine (MNXM1363767; chebi:59789), C15H23N6O5S, charge 1, SMILES C[S+](CC[C@H]([NH3+])C(=O)[O-])C[C@H]1O[C@@H](N2C=NC3=C2N=CN=C3N)[C@H](O)[C@@H]1O
- isoorientin (MNXM736532; chebi:58333), C21H19O11, charge -1, SMILES O=C1C=C(C2=CC(O)=C(O)C=C2)OC2=CC([O-])=C([C@@H]3O[C@H](CO)[C@@H](O)[C@H](O)[C@H]3O)C(O)=C12
EC numbers: 2.1.1.78 (isoorientin 3'-O-methyltransferase)

The same reaction in each source database:
- KEGG R03731 (S-adenosyl-L-methionine:isoorientin 3'-O-methyltransferase): S-Adenosyl-L-methionine + Isoorientin <=> S-Adenosyl-L-homocysteine + Isoscoparine
- MetaCyc ISOORIENTIN-3-O-METHYLTRANSFERASE-RXN: S-adenosyl-L-methionine + isoorientin => S-adenosyl-L-homocysteine + isoscoparine + H+
- Rhea 24096: isoorientin + S-adenosyl-L-methionine = isoscoparin + S-adenosyl-L-homocysteine + H(+)
- ModelSEED rxn02649 (S-Adenosyl-L-methionine:isoorientin 3'-O-methyltransferase; R03731): S-Adenosyl-L-methionine + Isoorientin = S-Adenosyl-homocysteine + H+ + Isoscoparin
